Organism: Escherichia coli K-12 MG1655
Source: ECMDB

Proteins
Acetylglutamate kinase (argB, b3959, P0A6C8); Acetylornithine deacetylase (argE, b3957, P23908); Agmatinase (speB, b2937, P60651); Amino-acid acetyltransferase (argA, b2818, P0A6C5); Aminoacyl-histidine dipeptidase (pepD, b0237, P15288); Arginine N-succinyltransferase (astA, b1747, P0AE37); Argininosuccinate lyase (argH, b3960, P11447); Argininosuccinate synthase (argG, b3172, P0A6E4); Aspartate aminotransferase (aspC, b0928, P00509); Bifunctional protein putA (putA, b1014, P09546); Biodegradative arginine decarboxylase (adiA, b4117, P28629); Biosynthetic arginine decarboxylase (speA, b2938, P21170); Carbamate kinase (arcC, b0521, P37306); Cytosine deaminase (codA, b0337, P25524); Gamma-aminobutyraldehyde dehydrogenase (ydcW, b1444, P77674); Gamma-glutamyl phosphate reductase (proA, b0243, P07004); Gamma-glutamyl-gamma-aminobutyraldehyde dehydrogenase (puuC, b1300, P23883); Gamma-glutamyl-gamma-aminobutyrate hydrolase (puuD, b1298, P76038); Gamma-glutamylputrescine oxidoreductase (puuB, b1301, P37906); Gamma-glutamylputrescine synthetase (puuA, b1297, P78061); Glutamate 5-kinase (proB, b0242, P0A7B5); Glutaminase 1 (glsA1, b0485, P77454); Glutaminase 2 (glsA2, b1524, P0A6W0); Glutamine synthetase (glnA, b3870, P0A9C5); KHG/KDPG aldolase (eda, b1850, P0A955); N-acetyl-gamma-glutamyl-phosphate reductase (argC, b3958, P11446); N-succinylarginine dihydrolase (astB, b1745, P76216); N-succinylglutamate 5-semialdehyde dehydrogenase (astD, b1746, P76217); NADP-specific glutamate dehydrogenase (gdhA, b1761, P00370); Ornithine carbamoyltransferase chain F (argF, b0273, P06960); Ornithine carbamoyltransferase chain I (argI, b4254, P04391); Ornithine decarboxylase, constitutive (speC, b2965, P21169); Ornithine decarboxylase, inducible (speF, b0693, P24169); Putrescine aminotransferase (patA, b3073, P42588); Pyrroline-5-carboxylate reductase (proC, b0386, P0A9L8); S-adenosylmethionine decarboxylase proenzyme (speD, b0120, P0A7F6); Spermidine N(1)-acetyltransferase (speG, b1584, P0A951); Spermidine synthase (speE, b0121, P09158); Succinylglutamate desuccinylase (astE, b1744, P76215); Succinylornithine transaminase (astC, b1748, P77581)

Metabolites
(S)-1-pyrroline-5-carboxylate; 1-Pyrroline; 2-Keto-3-deoxy-6-phosphogluconic acid; 4-(Glutamylamino) butanoate; 4-Aminobutyraldehyde; 4-Hydroxy-2-oxoglutaric acid; 5'-Methylthioadenosine; ADP; Acetic acid; Acetyl-CoA; Adenosine monophosphate; Adenosine triphosphate; Agmatine; Alkane-alpha,omega-diamine; Ammonia; Argininosuccinic acid; Carbamoylphosphate; Carbon dioxide; Citrulline; Coenzyme A; Cytosine; D-4-Hydroxy-2-oxoglutarate; D-Glyceraldehyde 3-phosphate; Ethylenediamine; Fumaric acid; Glyoxylic acid; Homocarnosine; Hydrogen ion; Hydroquinone; Hydroxyproline; L-Arginine; L-Aspartate-semialdehyde; L-Aspartic acid; L-D-1-Pyrroline-5-carboxylic acid; L-Glutamate; L-Glutamic acid 5-phosphate; L-Glutamic-gamma-semialdehyde; L-Glutamine; L-Ornithine; L-Proline; N-Acetyl-L-alanine; N-Acetyl-L-glutamate 5-semialdehyde; N-Acetyl-L-glutamyl 5-phosphate; N-Acetyldiamine; N-Acetylglutamic acid; N-Acetylornithine; N-Acetylputrescine; N-Succinyl-L-glutamate; N2-Succinyl-L-arginine; N2-Succinyl-L-glutamic acid 5-semialdehyde; N2-Succinyl-L-ornithine; NAD; NADH; NADP; NADPH; Nitric oxide; Ornithine; Oxalacetic acid; Phosphate; Putrescine; Pyrophosphate; Pyrroline hydroxycarboxylic acid; Pyruvic acid; Quinone; S-Adenosylmethioninamine; S-Adenosylmethionine; Sarcosine; Spermidine; Spermine; Succinic acid; Succinyl-CoA; Uracil; Urea; Water; alpha-Ketoglutarate; gamma-Aminobutyric acid; gamma-Glutamyl-L-putrescine

Reactions of these enzymes among the pathway's metabolites
1. N-Acetylglutamic acid + Adenosine triphosphate => Adenosine diphosphate + N-Acetyl-L-glutamyl 5-phosphate + ADP; enzyme: Acetylglutamate kinase (argB)
2. N-Acetylornithine + Water => Ornithine + Acetic acid; enzyme: Acetylornithine deacetylase (argE)
3. Ornithine => Putrescine + Carbon dioxide (PMID 22102590); enzyme: Ornithine decarboxylase, constitutive (speC), Ornithine decarboxylase, inducible (speF)
4. L-Arginine + Succinyl-CoA => Coenzyme A + Hydrogen ion + N2-succinyl-L-arginine; enzyme: Arginine N-succinyltransferase (astA)
5. Adenosine triphosphate + Citrulline + L-Aspartic acid => Pyrophosphate + Adenosine monophosphate + Argininosuccinic acid; enzyme: Argininosuccinate synthase (argG)
6. L-Arginine => Agmatine + Carbon dioxide (PMID 22102590); enzyme: Biodegradative arginine decarboxylase (adiA), Biosynthetic arginine decarboxylase (speA)
7. Cytosine + Water <=> Uracil + Ammonia (R00974; PMID 22102590); enzyme: Cytosine deaminase (codA)
8. L-Glutamine + Water => L-Glutamate + Ammonia (R00256; PMID 22102590); enzyme: Glutaminase 1 (glsA1), Glutaminase 2 (glsA2)

Pathway: Arginine and proline metabolism (ec00330)